Reaction: 3 a menaquinone (MNXM1088960) + protoporphyrinogen IX (MNXM351) = 3 a menaquinol (MNXM1088961) + protoporphyrin IX (MNXM1364476)
Not balanced or not checked.

The same reaction in each source database:
- Rhea: protoporphyrinogen IX + 3 a menaquinone = protoporphyrin IX + 3 a menaquinol

Names: protoporphyrinogen IX dehydrogenase (quinone)
EC numbers: 1.3.5.3 (protoporphyrinogen IX dehydrogenase (quinone))
Source identifiers: Rhea 27409
MetaNetX MNXR166504
